A KEGG module

Reaction steps
Step 1: L-Lysine => N6-(L-1,3-Dicarboxypropyl)-L-lysine. N6-(L-1,3-Dicarboxypropyl)-L-lysine + NADP+ + H2O <=> L-Lysine + 2-Oxoglutarate + NADPH + H+ (R00716, EC 1.5.1.8); catalysed by alpha-aminoadipic semialdehyde synthase (AASS, K14157). Genes: human AASS; Arabidopsis AT4G33150.
Step 2: N6-(L-1,3-Dicarboxypropyl)-L-lysine => L-2-Aminoadipate 6-semialdehyde. N6-(L-1,3-Dicarboxypropyl)-L-lysine + NAD+ + H2O <=> L-Glutamate + L-2-Aminoadipate 6-semialdehyde + NADH + H+ (R02313, EC 1.5.1.9); catalysed by alpha-aminoadipic semialdehyde synthase (AASS, K14157). Genes: human AASS; Arabidopsis AT4G33150.
Step 3: L-2-Aminoadipate 6-semialdehyde => L-2-Aminoadipate. L-2-Aminoadipate 6-semialdehyde + NAD+ + H2O <=> L-2-Aminoadipate + NADH + H+ (R03102, EC 1.2.1.31); catalysed by aldehyde dehydrogenase family 7 member A1 (ALDH7A1, K14085). Genes: human ALDH7A1; Arabidopsis ALDH7B4. Alternatively: L-2-Aminoadipate 6-semialdehyde + NADP+ + H2O <=> L-2-Aminoadipate + NADPH + H+ (R03103, EC 1.2.1.31); catalysed by aldehyde dehydrogenase family 7 member A1 (ALDH7A1, K14085). Genes: human ALDH7A1; Arabidopsis ALDH7B4.
Step 4: L-2-Aminoadipate => 2-Oxoadipate. L-2-Aminoadipate + 2-Oxoglutarate <=> 2-Oxoadipate + L-Glutamate (R01939, EC 2.6.1.39); catalysed by kynurenine/2-aminoadipate aminotransferase (AADAT, KAT2, K00825). Genes: human AADAT.
Step 5: 2-Oxoadipate + Enzyme N6-(lipoyl)lysine => [Dihydrolipoyllysine-residue succinyltransferase] S-glutaryldihydrolipoyllysine. 2-Oxoadipate + Enzyme N6-(lipoyl)lysine <=> [Dihydrolipoyllysine-residue succinyltransferase] S-glutaryldihydrolipoyllysine + CO2 (R01940, EC 1.2.4.-); catalysed by 2-oxoadipate dehydrogenase E1 component (DHKTD1, K15791). Genes: human DHTKD1. Alternatively: 2-Oxoadipate + Thiamin diphosphate <=> 4-Carboxy-1-hydroxybutyryl-ThPP + CO2 (R13166, EC 1.2.4.-); then 4-Carboxy-1-hydroxybutyryl-ThPP + Enzyme N6-(lipoyl)lysine <=> [Dihydrolipoyllysine-residue succinyltransferase] S-glutaryldihydrolipoyllysine + Thiamin diphosphate (R13167, EC 1.2.4.-); catalysed by 2-oxoadipate dehydrogenase E1 component (DHKTD1, K15791). Genes: human DHTKD1.
Step 6: [Dihydrolipoyllysine-residue succinyltransferase] S-glutaryldihydrolipoyllysine => Glutaryl-CoA. Glutaryl-CoA + Enzyme N6-(dihydrolipoyl)lysine <=> CoA + [Dihydrolipoyllysine-residue succinyltransferase] S-glutaryldihydrolipoyllysine (R02571, EC 2.3.1.61); catalysed by 2-oxoglutarate dehydrogenase E2 component (dihydrolipoamide succinyltransferase) (DLST, sucB, K00658). Genes: human DLST; budding yeast KGD2; Arabidopsis AT4G26910, AT5G55070; E. coli sucB.
* Alternative to steps 5-6: 2-Oxoadipate => Glutaryl-CoA. 2-Oxoadipate + CoA + NAD+ <=> Glutaryl-CoA + CO2 + NADH + H+ (R01933, EC 1.2.1.-); catalysed by dihydrolipoyl dehydrogenase (DLD, lpd, K00382), 2-oxoglutarate dehydrogenase E2 component (dihydrolipoamide succinyltransferase) (DLST, sucB, K00658), 2-oxoadipate dehydrogenase E1 component (DHKTD1, K15791). Genes: human DLD, DLST, DHTKD1; budding yeast LPD1, KGD2; Arabidopsis mtLPD1, LPD1, mtLPD2, AT4G16155, AT4G26910, AT5G55070; E. coli lpd, sucB.
Step 7: New starting compound: Enzyme N6-(dihydrolipoyl)lysine => Enzyme N6-(lipoyl)lysine. Enzyme N6-(dihydrolipoyl)lysine + NAD+ <=> Enzyme N6-(lipoyl)lysine + NADH + H+ (R07618, EC 1.8.1.4); catalysed by dihydrolipoyl dehydrogenase (DLD, lpd, K00382). Genes: human DLD; budding yeast LPD1; Arabidopsis mtLPD1, LPD1, mtLPD2, AT4G16155; E. coli lpd.
Step 8: From the product of step 6: Glutaryl-CoA => Crotonoyl-CoA. Glutaryl-CoA + Electron-transferring flavoprotein <=> Crotonoyl-CoA + Reduced electron-transferring flavoprotein + CO2 (R02488, EC 1.3.8.6); catalysed by glutaryl-CoA dehydrogenase (GCDH, gcdH, K00252). Genes: human GCDH.
Step 9: Crotonoyl-CoA => (S)-3-Hydroxybutanoyl-CoA. (S)-3-Hydroxybutanoyl-CoA <=> Crotonoyl-CoA + H2O (R03026, EC 4.2.1.150, 4.2.1.17); catalysed by enoyl-CoA hydratase (ECHS1, K07511), enoyl-CoA hydratase / 3-hydroxyacyl-CoA dehydrogenase / 3,2-trans-enoyl-CoA isomerase (EHHADH, K07514), enoyl-CoA hydratase / long-chain 3-hydroxyacyl-CoA dehydrogenase (HADHA, K07515). Genes: human ECHS1, EHHADH, HADHA.
Step 10: (S)-3-Hydroxybutanoyl-CoA => Acetoacetyl-CoA. (S)-3-Hydroxybutanoyl-CoA + NAD+ <=> Acetoacetyl-CoA + NADH + H+ (R01975, EC 1.1.1.35); catalysed by 3-hydroxyacyl-CoA dehydrogenase (HADH, K00022), enoyl-CoA hydratase / 3-hydroxyacyl-CoA dehydrogenase / 3,2-trans-enoyl-CoA isomerase (EHHADH, K07514). Genes: human HADH, EHHADH.

Required orthologs, block by block
Step 1: alpha-aminoadipic semialdehyde synthase (AASS, K14157)
Step 2: aldehyde dehydrogenase family 7 member A1 (ALDH7A1, K14085)
Step 3: kynurenine/2-aminoadipate aminotransferase (AADAT, KAT2, K00825)
Step 4: complex of 2-oxoadipate dehydrogenase E1 component (DHKTD1, K15791) + 2-oxoglutarate dehydrogenase E2 component (dihydrolipoamide succinyltransferase) (DLST, sucB, K00658) + dihydrolipoyl dehydrogenase (DLD, lpd, K00382)
Step 5: glutaryl-CoA dehydrogenase (GCDH, gcdH, K00252)
Step 6: [enoyl-CoA hydratase / 3-hydroxyacyl-CoA dehydrogenase / 3,2-trans-enoyl-CoA isomerase (EHHADH, K07514) or [enoyl-CoA hydratase / long-chain 3-hydroxyacyl-CoA dehydrogenase (HADHA, K07515) or enoyl-CoA hydratase (ECHS1, K07511)]], then 3-hydroxyacyl-CoA dehydrogenase (HADH, K00022)

Logical definition
K14157 K14085 K00825 (K15791+K00658+K00382) K00252 (K07514,(K07515,K07511) K00022)

Organisms with the complete set
* 505 genomes: Animals 504, Protists 1
* Including Homo sapiens (human), Mus musculus (house mouse)

This module is Lysine degradation, lysine => saccharopine => acetoacetyl-CoA.
KEGG module M00032
Class: Pathway modules > Amino acid metabolism > Lysine metabolism

Pathways
* Lysine degradation (map00310)
* Metabolic pathways (map01100)
* 2-Oxocarboxylic acid metabolism (map01210)

Reaction modules
* RM044  2-Oxocarboxylic acid conversion to its CoA derivative

References
* Leandro J and Houten SM. The lysine degradation pathway: Subcellular compartmentalization and enzyme deficiencies. Mol Genet Metab 131:14-22 (2020) doi:10.1016/j.ymgme.2020.07.010
